# Transfer of a poly(ribitol-phosphate) alpha-N-acetylglucosaminyl groip: reactions of human microbiome metabolites

Source: MiMeDB, the Microbial Metabolites Database

## Reactions (main precursor => main product)
Uridine diphosphate-N-acetylglucosamine => Uridine 5'-diphosphate; enzyme: Poly(ribitol-phosphate) alpha-N-acetylglucosaminyltransferase; found in 1 microbe, among them Staphylococcus aureus; source RHEA